MIR3934 (Homo sapiens): relations recorded in Comparative Toxicogenomics Database

MIR3934 is affected by bisphenol A [PMID 36828454]; ochratoxin A [PMID 30428381]; sodium arsenite [PMID 28972549, 34032870].